Pathway figure: Transcriptional alterations in metabolic pathways between E‑158 and KF‑7 under high salt stress
Paper: Transcriptomics-guided identification of engineering targets for improving salt tolerance in Saccharomyces cerevisiae. Mao-Ting Li, et al. Microb Cell Fact. 2026;25(NA). PMC13224613, F3

Caption: Transcriptional alterations in metabolic pathways between E‑158 and KF‑7 under high salt stress. Red indicates upregulation; Blue indicates downregulation. S, C, and N represent sulfur, carbon, and nitrogen metabolism, respectively
